An enzyme

## Reaction
* dTDP-beta-L-4-epi-vancosamine + desvancosaminyl-vancomycin = dTDP + chloroorienticin B

## Reactions in KEGG
* dTDP-L-epivancosamine + Desvancosaminyl-vancomycin <=> dTDP + Chloroorienticin B (R10595)

## Substrates
* dTDP-beta-L-4-epi-vancosamine; desvancosaminyl-vancomycin

## Products
* dTDP; chloroorienticin B

## Pathways
* Biosynthesis of vancomycin group antibiotics (map01055)

The enzyme described above: chloroorienticin B synthase
EC 2.4.1.311
Class: Transferases > Glycosyltransferases > Hexosyltransferases
Systematic name: dTDP-L-4-epi-vancosamine:desvancosaminyl-vancomycin vancosaminyltransferase
Also called: GtfA

## Comment
* The enzyme from the bacterium Amycolatopsis orientalis is involved in the biosynthesis of the glycopeptide antibiotic chloroeremomycin.

## Orthologs
* chloroorienticin B synthase (gtfA, K16440)

## History
* EC 2.4.1.311 created 2013

## References
* Mulichak AM et al. Structure of the TDP-epi-vancosaminyltransferase GtfA from the chloroeremomycin biosynthetic pathway. Proc Natl Acad Sci U S A 100:9238-43 (2003) PMID:12874381
* Lu W et al. Characterization of a regiospecific epivancosaminyl transferase GtfA and enzymatic reconstitution of the antibiotic chloroeremomycin. Proc Natl Acad Sci U S A 101:4390-5 (2004) PMID:15070728
